DsrC-L-Cysteine (cpd37010) in ModelSEED biochemistry

formula C6H12N2O2R3S2, charge 2; SMILES *[NH2+][C@@H](CS)C(=O)*[NH2+][C@@H](CS)C(*)=O

Synonyms: a [DsrC protein]-L-cysteine; a [DsrC protein]-dithiol; a [mycoredoxin]-dithiol

MetaCyc DsrC-L-Cysteine, Mycoredoxin-Dithiol

Formed in:
- Donor-H2 + DsrC-disulfide-form <=> Acceptor + DsrC-L-Cysteine (rxn46634)
- 3 H2O + Acceptor + DsrC-trisulfides <=> 2 H+ + Sulfite + Donor-H2 + DsrC-L-Cysteine (rxn47581)
- 3 H2O + NAD + DsrC-trisulfides <=> NADH + H+ + Sulfite + DsrC-L-Cysteine (rxn60516)
Consumed in:
- H2S + 2 ETR-Quinones + DsrC-L-Cysteine <=> 2 ETR-Quinols + DsrC-trisulfides (rxn40961, EC 1.8.5.M1)
- C15812 + DsrC-L-Cysteine <=> DsrC-persulfides + L-Cysteine-Desulfurases (rxn46269)
- Alkyl-Hydro-Peroxides + DsrC-L-Cysteine <=> H2O + H+ + Alcohols + DsrC-disulfide-form (rxn60569)